Reaction: NADH + benzenesulfonic acid + O2 = H(+) + sulfite + catechol + NAD(+)
Mass and charge balanced.
Compounds:
- NADH (MNXM10; chebi:57945), C21H27N7O14P2, charge -2, SMILES NC(=O)C1=CN([C@@H]2O[C@H](COP(=O)([O-])OP(=O)([O-])OC[C@H]3O[C@@H](N4C=NC5=C4N=CN=C5N)[C@H](O)[C@@H]3O)[C@@H](O)[C@H]2O)C=CC1
- benzenesulfonic acid (MNXM16234; chebi:64455), C6H6O3S, charge 0, SMILES O=S(=O)(O)C1=CC=CC=C1
- O2 (MNXM735438; chebi:15379), O2, charge 0, SMILES O=O
- H(+) (MNXM1; mnx:PROTON), H, charge 1, SMILES [H+]
- sulfite (MNXM726339; chebi:17359), O3S, charge -2, SMILES O=S([O-])[O-]
- catechol (MNXM731896; chebi:18135), C6H6O2, charge 0, SMILES OC1=CC=CC=C1O
- NAD(+) (MNXM8; chebi:57540), C21H26N7O14P2, charge -1, SMILES NC(=O)C1=CC=C[N+]([C@@H]2O[C@H](COP(=O)([O-])OP(=O)([O-])OC[C@H]3O[C@@H](N4C=NC5=C4N=CN=C5N)[C@H](O)[C@@H]3O)[C@@H](O)[C@H]2O)=C1

The same reaction in each source database:
- MetaCyc: benzenesulfonate + NADH + dioxygen => sulfite + NAD+ + catechol
- ModelSEED: NADH + O2 + H+ + BS = NAD + Catechol + Sulfite

Names: BSDOSALCAL-RXN.c
EC numbers: 1.14.12; 1.14.12.-
Source identifiers: MetaCyc BSDOSALCAL-RXN, ModelSEED rxn19243
MetaNetX MNXR115740
